Left side:
- an N(4)-{beta-D-Gal-(1->4)-beta-D-GlcNAc-(1->2)-alpha-D-Man-(1->3)-[beta-D-GlcNAc-(1->4)]-[beta-D-Gal-(1->4)-beta-D-GlcNAc-(1->2)-alpha-D-Man-(1->6)]-beta-D-Man-(1->4)-beta-D-GlcNAc-(1->4)-[alpha-L-Fuc-(1->6)]-beta-D-GlcNAc}-L-asparaginyl-[protein]: GENERIC:20266; reactive part an N(4)-{beta-D-Gal-(1->4)-beta-D-GlcNAc-(1->2)-alpha-D-Man-(1->3)-[beta-D-GlcNAc-(1->4)]-[beta-D-Gal-(1->4)-beta-D-GlcNAc-(1->2)-alpha-D-Man-(1->6)]-beta-D-Man-(1->4)-beta-D-GlcNAc-(1->4)-[alpha-L-Fuc-(1->6)]-beta-D-GlcNAc}-L-Asn residue (CHEBI:233506)
- 2 x CMP-N-acetyl-beta-neuraminate [CMP-N-acetyl-β-neuraminate(2−)]: CHEBI:57812; formula C20H29N4O16P, charge -2; SMILES CC(=O)N[C@H]1[C@H]([C@H](O)[C@H](O)CO)O[C@](OP(=O)([O-])OC[C@H]2O[C@@H](n3ccc(N)nc3=O)[C@H](O)[C@@H]2O)(C(=O)[O-])C[C@@H]1O
Right side:
- an N(4)-{alpha-Neu5Ac-(2->3)-beta-D-Gal-(1->4)-beta-D-GlcNAc-(1->2)-alpha-D-Man-(1->3)-[beta-D-GlcNAc-(1->4)]-[alpha-Neu5Ac-(2->3)-beta-D-Gal-(1->4)-beta-D-GlcNAc-(1->2)-alpha-D-Man-(1->6)]-beta-D-Man-(1->4)-beta-D-GlcNAc-(1->4)-[alpha-L-Fuc-(1->6)]-beta-D-GlcNAc}-L-asparaginyl-[protein]: GENERIC:20565; reactive part an N(4)-{alpha-Neu5Ac-(2->3)-beta-D-Gal-(1->4)-beta-D-GlcNAc-(1->2)-alpha-D-Man-(1->3)-[beta-D-GlcNAc-(1->4)]-[alpha-Neu5Ac-(2->3)-beta-D-Gal-(1->4)-beta-D-GlcNAc-(1->2)-alpha-D-Man-(1->6)]-beta-D-Man-(1->4)-beta-D-GlcNAc-(1->4)-[alpha-L-Fuc-(1->6)]-beta-D-GlcNAc}-L-Asn residue (CHEBI:234331)
- 2 x CMP [cytidine 5'-monophosphate(2−)]: CHEBI:60377; formula C9H12N3O8P, charge -2; SMILES Nc1ccn([C@@H]2O[C@H](COP(=O)([O-])[O-])[C@@H](O)[C@H]2O)c(=O)n1
- 2 x H(+) [hydron]: CHEBI:15378; formula H, charge 1; SMILES [H+]
Reaction SMILES (left to right): *N[C@@H](CC(=O)N[C@@H]1O[C@H](CO[C@]2([H])O[C@@H](C)[C@@H](O)[C@@H](O)[C@@H]2O)[C@@H](O[C@@H]2O[C@H](CO)[C@@H](O[C@@H]3O[C@H](CO[C@H]4O[C@H](CO)[C@@H](O)[C@H](O)[C@@H]4O[C@@H]4O[C@H](CO)[C@@H](O[C@@H]5O[C@H](CO)[C@H](O)[C@H](O)[C@H]5O)[C@H](O)[C@H]4NC(C)=O)[C@@H](O[C@@H]4O[C@H](CO)[C@@H](O)[C@H](O)[C@H]4NC(C)=O)[C@H](O[C@H]4O[C@H](CO)[C@@H](O)[C@H](O)[C@@H]4O[C@@H]4O[C@H](CO)[C@@H](O[C@@H]5O[C@H](CO)[C@H](O)[C@H](O)[C@H]5O)[C@H](O)[C@H]4NC(C)=O)[C@@H]3O)[C@H](O)[C@H]2NC(C)=O)[C@H](O)[C@H]1NC(C)=O)C(*)=O.[H][C@@]1([C@H](O)[C@H](O)CO)O[C@](OP(=O)([O-])OC[C@H]2O[C@@H](N3C=CC(N)=NC3=O)[C@H](O)[C@@H]2O)(C(=O)[O-])C[C@H](O)[C@H]1NC(C)=O.[H][C@@]1([C@H](O)[C@H](O)CO)O[C@](OP(=O)([O-])OC[C@H]2O[C@@H](N3C=CC(N)=NC3=O)[C@H](O)[C@@H]2O)(C(=O)[O-])C[C@H](O)[C@H]1NC(C)=O>>*N[C@@H](CC(=O)N[C@@H]1O[C@H](CO[C@]2([H])O[C@@H](C)[C@@H](O)[C@@H](O)[C@@H]2O)[C@@H](O[C@@H]2O[C@H](CO)[C@@H](O[C@@H]3O[C@H](CO[C@H]4O[C@H](CO)[C@@H](O)[C@H](O)[C@@H]4O[C@@H]4O[C@H](CO)[C@@H](O[C@@H]5O[C@H](CO)[C@H](O)[C@H](O[C@]6(C(=O)[O-])C[C@H](O)[C@@H](NC(C)=O)[C@]([H])([C@H](O)[C@H](O)CO)O6)[C@H]5O)[C@H](O)[C@H]4NC(C)=O)[C@@H](O[C@@H]4O[C@H](CO)[C@@H](O)[C@H](O)[C@H]4NC(C)=O)[C@H](O[C@H]4O[C@H](CO)[C@@H](O)[C@H](O)[C@@H]4O[C@@H]4O[C@H](CO)[C@@H](O[C@@H]5O[C@H](CO)[C@H](O)[C@H](O[C@]6(C(=O)[O-])C[C@H](O)[C@@H](NC(C)=O)[C@]([H])([C@H](O)[C@H](O)CO)O6)[C@H]5O)[C@H](O)[C@H]4NC(C)=O)[C@@H]3O)[C@H](O)[C@H]2NC(C)=O)[C@H](O)[C@H]1NC(C)=O)C(*)=O.NC1=NC(=O)N([C@@H]2O[C@H](COP(=O)([O-])[O-])[C@@H](O)[C@H]2O)C=C1.NC1=NC(=O)N([C@@H]2O[C@H](COP(=O)([O-])[O-])[C@@H](O)[C@H]2O)C=C1.[H+].[H+]
Status: approved, chemically balanced.

Enzymes curated in Swiss-Prot (1 proteins, 1 organisms):
- Homo sapiens (Human): ST3GAL4, CMP-N-acetylneuraminate-beta-galactosamide-alpha-2,3-sialyltransferase 4 (Q11206; physiological direction left-to-right; experimental; PMID:37632720)

Literature: PMID:37632720

These participants make up RHEA:85371: an N(4)-{beta-D-Gal-(1->4)-beta-D-GlcNAc-(1->2)-alpha-D-Man-(1->3)-[beta-D-GlcNAc-(1->4)]-[beta-D-Gal-(1->4)-beta-D-GlcNAc-(1->2)-alpha-D-Man-(1->6)]-beta-D-Man-(1->4)-beta-D-GlcNAc-(1->4)-[alpha-L-Fuc-(1->6)]-beta-D-GlcNAc}-L-asparaginyl-[protein] + 2 CMP-N-acetyl-beta-neuraminate = an N(4)-{alpha-Neu5Ac-(2->3)-beta-D-Gal-(1->4)-beta-D-GlcNAc-(1->2)-alpha-D-Man-(1->3)-[beta-D-GlcNAc-(1->4)]-[alpha-Neu5Ac-(2->3)-beta-D-Gal-(1->4)-beta-D-GlcNAc-(1->2)-alpha-D-Man-(1->6)]-beta-D-Man-(1->4)-beta-D-GlcNAc-(1->4)-[alpha-L-Fuc-(1->6)]-beta-D-GlcNAc}-L-asparaginyl-[protein] + 2 CMP + 2 H(+)
